Equation: an N(5)-acyl-L-ornithine ester + H2O = an N(5)-acyl-L-ornithine + an alcohol + H(+)
Left side:
- an N(5)-acyl-L-ornithine ester [N5-acyl-L-ornithine ester(1+)]: CHEBI:83412; formula C6H11N2O3R2, charge 1; SMILES *OC(=O)[C@@H]([NH3+])CCCNC(*)=O
- H2O [water]: CHEBI:15377; formula H2O, charge 0; SMILES O
Right side:
- an N(5)-acyl-L-ornithine [N5-acyl-L-ornithine zwitterion]: CHEBI:58111; formula C6H11N2O3R, charge 0; SMILES [1*]C(=O)NCCC[C@H]([NH3+])C(=O)[O-]
- an alcohol [alcohol]: CHEBI:30879; formula HOR, charge 0; SMILES *O
- H(+) [hydron]: CHEBI:15378; formula H, charge 1; SMILES [H+]
Reaction SMILES (left to right): *OC(=O)[C@@H]([NH3+])CCCNC(*)=O.[H]O[H]>>[1*]C(=O)NCCC[C@H]([NH3+])C(=O)[O-].*O.[H+]
Status: approved, chemically balanced.

Literature: PMID:949472

Enzyme classification: EC 3.1.1.48, fusarinine-C ornithinesterase
Gene Ontology function: GO:0047908 fusarinine-C ornithinesterase activity
Cross-references: MetaCyc FUSARININE-C-ORNITHINESTERASE-RXN; KEGG R04070
Rhea entry RHEA:20165.
